Organism: Methanocaldococcus jannaschii (strain ATCC 43067 / DSM 2661 / JAL-1 / JCM 10045 / NBRC 100440) (Methanococcus jannaschii)

Member: Methionine synthase, gene metE (MJ1473), UniProt Q58868, EC 2.1.1.-
  Cofactors: Zn(2+)
  Function: Catalyzes the transfer of a methyl group to L-homocysteine resulting in methionine formation. Can use methylcobalamin and methylcobinamide as methyl donors, but methylcobalamin is not considered to be the physiological substrate.
  Evidence for the pathway: by sequence model

Sub-pathway: L-homoserine from L-aspartate
Step 1 of 3: Probable aspartokinase, gene MJ0571, UniProt Q57991, EC 2.7.2.4
  L-aspartate + ATP = 4-phospho-L-aspartate + ADP [RHEA:23776]
Step 2 of 3: Aspartate-semialdehyde dehydrogenase, gene asd (MJ0205), UniProt Q57658, EC 1.2.1.11
  L-aspartate 4-semialdehyde + phosphate + NADP(+) = 4-phospho-L-aspartate + NADPH + H(+) [RHEA:24284] PMID:16225889
  Evidence for the pathway: by sequence model
Step 3 of 3: Homoserine dehydrogenase, gene hom (MJ1602), UniProt Q58997, EC 1.1.1.3
  L-aspartate 4-semialdehyde + NADPH + H(+) => L-homoserine + NADP(+) [RHEA:15761]
  L-aspartate 4-semialdehyde + NADH + H(+) => L-homoserine + NAD(+) [RHEA:15757]
  Cofactors: a metal cation
  Function: Catalyzes the conversion of L-aspartate-beta-semialdehyde (L-Asa) to L-homoserine (L-Hse), the third step in the biosynthesis of threonine and methionine from aspartate.
  Evidence for the pathway: by similarity

Pathway: L-methionine biosynthesis via de novo pathway (amino-acid biosynthesis) in Methanocaldococcus jannaschii (strain ATCC 43067 / DSM 2661 / JAL-1 / JCM 10045 / NBRC 100440) (Methanococcus jannaschii).
